alpha-naphthoflavone
Callitrichinae sp., Comparative Toxicogenomics Database, MeSH C011512

Alpha-naphthoflavone results in decreased activity of protein:
- CYP1A2 (PMID 15766918)
